Pathway: L-isoleucine biosynthesis
Organism: Streptococcus pneumoniae (strain Taiwan19F-14)

Class: Amino-acid biosynthesis

Sub-pathway: L-isoleucine from 2-oxobutanoate
Step 2 of 4: Ketol-acid reductoisomerase (NADP(+)), gene ilvC (SPT_0483), UniProt C1CPV5, EC 1.1.1.86
  (2R)-2,3-dihydroxy-3-methylbutanoate + NADP(+) = (2S)-2-acetolactate + NADPH + H(+) [RHEA:22068]
  (2R,3R)-2,3-dihydroxy-3-methylpentanoate + NADP(+) = (S)-2-ethyl-2-hydroxy-3-oxobutanoate + NADPH + H(+) [RHEA:13493]
  Cofactors: Mg(2+)
  Evidence for the pathway: by sequence model
Step 3 of 4: Dihydroxy-acid dehydratase, gene ilvD (SPT_2138), UniProt C1CU32, EC 4.2.1.9
  (2R)-2,3-dihydroxy-3-methylbutanoate => 3-methyl-2-oxobutanoate + H2O [RHEA:24809]
  (2R,3R)-2,3-dihydroxy-3-methylpentanoate => (S)-3-methyl-2-oxopentanoate + H2O [RHEA:27694]
  Cofactors: [2Fe-2S] cluster, Mg(2+)
  Evidence for the pathway: by sequence model
